CellFate_MaBoSS (GINsim logical model, repository vincent-noel/MaBoSS-Ecosystem)

The model presented here is an update of the model of cell fate decision process published in 2010 (Calzone et al). 
- a feedback loop from NFkB to TNF was added
- new nodes representing the mRNA of some entities (or groups of proteins) have been added: mXIAP, mcIAP, and mROS.

For simulation of the population dynamics using UpPMaBoSS, we have added two extra node "DIVISION" and "DEATH".


Species
- FASL: levels 0-1; fixed. Note that TNF but not Fas-induced apoptosis leads to RIP1-mediated NFkB activation (Ting et al. EMBO J. 1996). pubmed: 12485619 Also, CD95 (= Fas, Apo-1) can trigger both survival and death.  Wajant et al, Growth factor reviews 2003 When apoptosis in blocked, activation of NFkB pathway via Fas can be as strong as TNF induced NFkB activation. pubmed: 8947041  Kreuz et al. JCB 2004 "With the exception of necrosis induction, caspase-8 is necessary for all other Fas signaling events" For activation of NF-kB, the enzymatic activity of caspase-8 is not needed. pubmed: 15289496 	 Matsumara et al. JCB
- TNF: levels 0-1. PMID: 9529147 The death domain kinase RIP mediates the TNF-induced NF-kappaB signal  TNF but not Fas-induced apoptosis leads to RIP1-mediated NFkB activation (Ting et al. EMBO J. 1996 15: 6189-6196).  PMID: 16469705 The proinflammatory cytokine tumor necrosis factor (TNF) alpha signals both cell survival and death.   11121439 Matsumara et al. JCB 2000 Genotoxic agents that cause apoptosis also cause necrosis in several cell lines when the apoptotic process is inhibited by caspase inhibitors (Lemaire et al. 1998)   PMID: 14668343 Vanden Berghe e al, JBC 2004 "TNFR1-induced necrosis can occur in
- TNFR: levels 0-1. TNFR1, TRADD and TRAF2 are implicitely included in the complex which, with RIP1, corresponds to complex I  Rangamani et al. Biotechnol Bioeng. 2007 Formation of this complex within 30 min pubmed: 17171720
- DISC_TNF: levels 0-1. Rangamani et al. Biotechnol Bioeng. 2007 ComplexII is composed of TRADD, TRAF2, FADD and caspase-8 but not TNFR1 (Micheau and Tschopp, 2003) Formation of this complex within 60 min (follows complexI) pubmed: 17171720  Micheau O, Tschopp J. Cell 2003 When NF-B is activated by complex I, complex II harbors the caspase-8 inhibitor FLIPL and the cell survives pubmed: 12887920
- DISC_FAS: levels 0-1. procaspase8 is also called FLICE
- FADD: levels 0-1; fixed. Kreuz et al. JCB 2004 "With the exception of necrosis induction, caspase-8 is necessary for all other Fas signaling events" For activation of NF-kB, the enzymatic activity of caspase-8 is not needed. pubmed: 15289496  Denecker et al. Cell Mol Life Sci. 2001 "Enforced oligomerization of FADD in Jurkat cells, pre-treated with zVAD-fmk or deficient for procaspase-8, has been demonstrated to result in necrotic cell death, whereas the same FADD construct induced apoptosis in wild-type Jurkat cells" + "The bifurcation between apoptotic and necrotic signaling, at least during TNF-induced necrosis of
- RIP1: levels 0-1. In TNF stimulated cells, RIP1 translocates to mitochondria, suggesting a role in this DD kinase in the displacement of CypD from ANT. The direct consequence is enhanced production of ROS and diminished ATP production.  Lamkanfi M et al. Cell death Differ 2007 cFLIP is cleaved by casp8 and recruits TRAF2 and RIP1 to induce NF-kB activation. pubmed: 17053807  Festjens N et al, Cell Death Differ 2007 RIP1, a kinase on the crossroads of a cell's decision to live or die. pubmed: 17301840  Kelliher, Immunity 1998 The death domain kinase RIP mediates the TNF-induced NF-kappaB signal pubmed: 9529147
- RIP1ub: levels 0-1. Festjens, N. Cell Death Differ 14, 400-410(2007). RIP1 polyubiquitinated within  complex I recruits member of the IKK complex NEMO upstream of NF-kB activation  Lee, T.H. J Biol Chem 279, 33185-91(2004). The kinase activity of Rip1 is not required for tumor necrosis factor-alpha-induced IKK activation
- RIP1K: levels 0-1. RIP1K corresponds to the kinase activity of RIP1  PMID: 11101870 Holler et al. "Fas triggers an alternative, caspase-8-independent cell death pathway using the kinase RIP as effector molecule."  "Unlike the role of RIP1 in recruitment of IKK-complex to the TNFR, which leads to the activation of NFkB, the kinase activity of RIP has death-promoting activity that is indispensable."  Festjens, N. Cell Death Differ 14, 400-410(2007). RIP1 polyubiquitinated within  complex I recruits member of the IKK complex NEMO upstream of NF-kB activation  Lee, T.H. J Biol Chem 279, 33185-91(2004). The kinase ac
- IKK: levels 0-1. List of all target genes of NFkB at: http://people.bu.edu/gilmore/nf-kb/target/index.html#regu  Kelliher et al. Immunity, 1998 The death domain kinase RIP mediates the TNF-induced NF-kappaB signal pubmed: 9529147  Ting et al. EMBO J. 1996  TNF but not Fas-induced apoptosis leads to RIP1-mediated NFkB activation   Wajant, JCB 2000 "overexpression of cellular FLICE inhibitory protein (cFLIP) inhibited death receptor-induced NF-kappa B activation. Thus, a novel functional role of cFLIP as a negative regulator of gene induction by death receptors became apparent. " "Overexpression of FLIPL inhibit
- NFKB1: levels 0-1. Luo JL, Kamata H, Karin M. 2005 NF-kB can also prevent programmed necrosis by inducing genes encoding antioxidant proteins pubmed: 16200195  Morgan et al. 2008 TNF induced NFkB activation can reduce ROS levels via increased expression of the antioxidant proteins FHC and MnSOD  pubmed: 18301379
- CASP8: levels 0-1. Activated by complex II  Lamkanfi et al. Cell Death Differ, 2007 When casp8 is activated, it cleaves cFLIP (Not included in the graph) Caspase-8 is activated within the DISC pubmed: 17053807  Chen and Wang, Apoptosis 2002 Fas assembles the DISC, formed by FADD, Casp8 and 10. pubmed: 12101390  Medema, J.P. EMBO J 16, 2794-804(1997). Upon Fas engagement, CASP8 is recruited to the DISC through interaction with FADD, which leads to its activation by proteolytic cleavage
- BAX: levels 0-1. Bax and Bak oligomerize and are inserted into the OMM.  Ow et al, Nature 2008 Truncated Bid (tBid) induces the oligomerization of Bax and Bak and the formation of pores that permits the release of proteins in the cytosol. (implied in the arrow CASP8 => Bax) pubmed: 18568041  Wei et al, Science 2001 "Proapoptotic BAX and BAK: a requisite gateway to mitochondrial dysfunction and death." pubmed: 11326099  Orrenius et al, Annual Review of pharmacology and toxicology, 2007 Bcl-2, Bcl_XL, Mcl-1 and Bcl-w prevent the oligomerization of Bax and Bak. pubmed: 17029566  Karin et al, Nature Immunol. 2002
- BCL2: levels 0-1. Localized to the mitochondrial outer membrane   Transcriptional regulation of bcl-2 by nuclear factor kappa B Also a transcription factor of Bcl_XL pubmed: 11704864
- ROS: levels 0-1. Morgan, Cell Res, 2008 "The mechanism of superoxide generation further establishes RIP1 as the central molecule in ROS production and cell death initiated by TNF and other death receptors." pubmed: 18301379  Leist, Nat. Rev. Mol. Cell Biol. 2001 "RIP1 initiates caspase-independent necrosis pathway mediated by the formation of ROS". pubmed: 11483992   Cai et Jones, J Biol Chem, 1998 ROS can be generated by: - inhibition of electron transfer - accumulation of reducing equivalents in the middle portion of the electron transport chain - direct one-electron transfer to 02 to produce superoxide pubm
- ATP: levels 0-1. Gogvadze et al, Curr Protoc cell Biol, 2003 Cancer cells produce most of their ATP through glycolysis pubmed: 18228423  Matsumara et al, JBC 2000 loss of {Delta}{Psi}m would reduce the cellular ATP level, which may lead to necrotic cell death (Eguchi et al. 1997 Down;  Leist et al. 1997
- MPT: levels 0-1. This corresponds to the permeabilization of apoptotic mitochondria.  MPT=0 : normal and sane case MPT = 1: - Mitochondria responsive to death signals and leading to apoptotic situation - when signals are too high or cellular conditions not "proper" for apoptosis, then necrosis.
- MOMP: levels 0-1
- SMAC: levels 0-1. IAP1 et IAP2  SMAC promotes the autoubiquitination and degradation of the IAP.  Varfolomeev E, Goncharov T, Fedorova AV, Dynek JN, Zobel K, Deshayes K, Fairbrother WJ, Vucic D. JBC 2008 pubmed: 18621737  Du, C. Cell 102, 33-42(2000). Smac/DIABLO is released during MPT in the cytosol, where it inactivates caspase inhibitor XIAP
- cIAP: levels 0-1. IAP= IAP1 + IAP2  pubmed: 18621737 Varfolomeev E, Goncharov T, Fedorova AV, Dynek JN, Zobel K, Deshayes K, Fairbrother WJ, Vucic D. JBC 2008  IAP is adding a lysine 63 ubiquitin on RIP1 Activation effect => subject of controversy pubmed: 18621737 Varfolomeev E, Goncharov T, Fedorova AV, Dynek JN, Zobel K, Deshayes K, Fairbrother WJ, Vucic D. JBC 2008
- Cyt_c: levels 0-1. Cyt_c represents the release of cytochrome c from the mitochondria.  Ow YP, Green DR, Hao Z, Mak TW. Nat Rev Mol Cell Biol. 2008 Cyt c is localized in the mitochondrial intermembrane space and is part of the mitochondrial electron transport chain . pubmed: 18568041  Karin M, Lin A. Nat Immunol. 2002 Cytochrome c is released when cardiolipin, to which it is attached, is oxidized pubmed: 11875461
- XIAP: levels 0-1
- apoptosome: levels 0-1. XIAP inhibits caspase-9 which is a composant of the apoptosome complex
- CASP3: levels 0-1. Wajant et al, Growth factor reviews 2003 Caspase 3 is capable of activating caspase-8 outside the DISC pubmed: 12485619  Caspase 3 cleaves members of the NFkB pathway
- cFLIP: levels 0-1. Micheau, Mol. Cell Biol. 2001 NF-kappaB signals induce the expression of c-FLIP pubmed: 11463813  Lamkanfi, Cell Death Differ, 2007 cFLIP modulates casp8 activation. In the absence of cFLIP, casp8 is released from the DISC and fully activated. Low concentrations of cFLIP: casp8 binds with cFLIP and limited casp8 is activated => eithrt NFkB or apoptosis is activated. High concentrations of cFLIP: procasp8 cannot be recruited and NFkB is activated. NOTE: cFLIP is cleaved and activated by casp8 (residual casp8 at low concentrations of casp8 are enough to activate cFLIP). How to do that in discret
- mROS: levels 0-1
- mcIAP: levels 0-1
- mXIAP: levels 0-1
- NonACD: levels 0-1. ROS affects tyrosine phosphatases. ROS affects the activity of proteins from the MAPK, p38 and JNK pathways.  Wajant et al, growth Factor reviews 2003. Fas-induced necrosis requires the adaptator protein FADD and the Fas-interacting serine/threonine kinase RIP, whereas caspase-8 seems to be dispensible pubmed: 12485619  Wajant et al. Cell death Diff, 2003 ROS production causes DNA damage which leads to the activation of PARP-1. Excessive action of PARP-1 uses a lot of ATP which leads to ATP depletion. pubmed: 12655295
- Apoptosis: levels 0-1
- Survival: levels 0-1

Logical rules
- TNF: level 1 if NFKB1 or TNF; otherwise 0
   inputs: NFKB1 (activates), TNF (activates)
- TNFR: level 1 if TNF:1; otherwise 0
   inputs: TNF (activates)
   PMID 17171720
- DISC_TNF: level 1 if FADD:1 and TNFR:1; otherwise 0
   inputs: TNFR (activates), FADD (activates)
   PMID 17171720, PMID 11315185, PMID 9832562, PMID 12887920
- DISC_FAS: level 1 if FASL:1 and FADD:1; otherwise 0
   inputs: FASL (activates), FADD (activates)
- RIP1: level 1 if (DISC_FAS:1 or TNFR:1) and not CASP8; otherwise 0
   inputs: TNFR (activates), DISC_FAS (activates), CASP8 (inhibits)
   PMID 17053807, PMID 17301840, PMID 9529147, PMID 10521396, PMID 11483992, PMID 11875461
- RIP1ub: level 1 if cIAP:1 and RIP1:1; otherwise 0
   inputs: cIAP (activates), RIP1 (activates)
   PMID 15175328
- RIP1K: level 1 if RIP1:1; otherwise 0
   inputs: RIP1 (activates)
- IKK: level 1 if RIP1ub:1; otherwise 0
   inputs: RIP1ub (activates)
   PMID 17435549, PMID 9529147, PMID 10823821, PMID 15289496
- NFKB1: level 1 if IKK:1 and not CASP3; otherwise 0
   inputs: CASP3 (inhibits), IKK (activates)
   PMID 16200195, PMID 18301379
- CASP8: level 1 if (DISC_TNF or DISC_FAS:1 or CASP3) and not cFLIP; otherwise 0
   inputs: CASP3 (activates), cFLIP (inhibits), DISC_FAS (activates), DISC_TNF (activates)
   PMID 17053807, PMID 12101390, PMID 12887920
- BAX: level 1 if CASP8:1 and not BCL2; otherwise 0
   inputs: CASP8 (activates), BCL2 (inhibits)
   PMID 18568041, PMID 11326099, PMID 17029566, PMID 11875461
- BCL2: level 1 if NFKB1:1; otherwise 0
   inputs: NFKB1 (activates)
   PMID 11704864
- ROS: level 1 if mROS and (RIP1K or MPT); otherwise 0
   inputs: mROS (activates), RIP1K (activates), MPT (activates)
   PMID 18301379, PMID 11483992, PMID 9565547, PMID 17588511, PMID 18228423, PMID 18568041
- ATP: level 1 if not MPT; otherwise 0
   inputs: MPT (inhibits)
   PMID 18228423, PMID 11121439
- MPT: level 1 if not BCL2 and ROS:1; otherwise 0
   inputs: BCL2 (inhibits), ROS (activates)
- MOMP: level 1 if BAX:1 or MPT:1; otherwise 0
   inputs: BAX (activates), MPT (activates)
- SMAC: level 1 if MOMP; otherwise 0
   inputs: MOMP (activates)
   PMID 18621737, PMID 10929711
- cIAP: level 1 if mcIAP and not SMAC:1; otherwise 0
   inputs: mcIAP (activates), SMAC (inhibits)
- Cyt_c: level 1 if MOMP; otherwise 0
   inputs: MOMP (activates)
   PMID 11875461, PMID 18568041
- XIAP: level 1 if mXIAP and not SMAC; otherwise 0
   inputs: mXIAP (activates), SMAC (inhibits)
- apoptosome: level 1 if Cyt_c:1 and ATP and not XIAP; otherwise 0
   inputs: Cyt_c (activates), ATP (activates), XIAP (inhibits)
- CASP3: level 1 if apoptosome and not XIAP; otherwise 0
   inputs: apoptosome (activates), XIAP (inhibits)
   PMID 12485619
- cFLIP: level 1 if NFKB1:1; otherwise 0
   inputs: NFKB1 (activates)
   PMID 11359904, PMID 17435549, PMID 11463813, PMID 17053807, PMID 16469705
- mROS: level 1 if not NFKB1; otherwise 0
   inputs: NFKB1 (inhibits)
- mcIAP: level 1 if NFKB1; otherwise 0
   inputs: NFKB1 (activates)
- mXIAP: level 1 if NFKB1; otherwise 0
   inputs: NFKB1 (activates)
- NonACD: level 1 if not ATP; otherwise 0
   inputs: ATP (inhibits)
   PMID 12485619, PMID 12655295
- Apoptosis: level 1 if CASP3; otherwise 0
   inputs: CASP3 (activates)
- Survival: level 1 if NFKB1:1; otherwise 0
   inputs: NFKB1 (activates)